palmitoleate biosynthesis II (plants and bacteria)

Organisms with evidence: Populus trichocarpa, Arabidopsis thaliana, Asclepias syriaca
Source: PlantCyc 17.0

Identifier: PWY-5366
Pathway class: Palmitoleate Biosynthesis
Linked pathways: PALMITOLEOYL-ACP -> acyl-[acyl-carrier protein] thioesterase pathway
Expected taxonomic range: Magnoliopsida
References: PMID 19891479, 7548115, 19256538, 9154992

Summary:
Oleic acid (18:1Δ9) is the most commonly found mono-unsaturated fatty acids in plant oils. However a number of novel mono-unsaturated fatty acid species are naturally accumulated in some plants. Palmitoleic acid (16:1Δ9) composes from 10% to 65% of the seed oil of several species. Palmitoleic acid is derived from 16:0-ACP by an acyl-ACP delta9 desaturase found in milkweed.

Steps:
1. a palmitoyl-[acp] + 2 reduced ferredoxin [iron-sulfur] cluster + dioxygen + 2 H+ => a palmitoleoyl-[acp] + 2 oxidized ferredoxin [iron-sulfur] cluster + 2 H2O (EC 1.14.19.2; RXN-8389)
   enzyme: Δ9-palmitoyl-ACP desaturase [Asclepias syriaca], encoded by U60277; located in plastid
2. a palmitoleoyl-[acp] + H2O => palmitoleate + ACP + H+ (EC 3.1.2.14; RXN-9550)
   enzyme: acyl-lipid thioesterase [Arabidopsis thaliana], encoded by AT1G68260, AT1G35290, AT1G68280

Genes (4): U60277, AT1G68260, AT1G35290, AT1G68280
